alfacalcidol
organism not stated, Comparative Toxicogenomics Database, MeSH C008088

Interactions in context:
- alfacalcidol inhibits the reaction [Guanidine promotes the reaction [SOD1 protein mutant form binds to SOD1 protein mutant form]] (PMID 27556028)

Effects on cell and tissue processes:
- alfacalcidol inhibits the reaction [Guanidine promotes the reaction [[SOD1 protein mutant form binds to SOD1 protein mutant form] which results in increased protein homooligomerization]] (PMID 27556028)
